MNXR175778: phosphatidylcholine-serine O-phosphatidyltransferase

Reaction: Lecithin + L-serine = L-1-PHOSPHATIDYL-SERINE + choline
Mass and charge balanced.
Compounds:
- Lecithin (MNXM1107699; seedM:cpd11624), C10H18NO8P*2, charge 0, SMILES [*]C(=O)OCC(COP(=O)([O-])OCC[N+](C)(C)C)OC([*])=O
- L-serine (MNXM737787; chebi:33384), C3H7NO3, charge 0, SMILES [NH3+][C@@H](CO)C(=O)[O-]
- L-1-PHOSPHATIDYL-SERINE (MNXM1108039; seedM:cpd27342), C8H11NO10P*2, charge -1, SMILES [*]C(=O)OC[C@H](COP(=O)([O-])OC[C@H]([NH3+])C(=O)[O-])OC([*])=O
- choline (MNXM90; chebi:15354), C5H14NO, charge 1, SMILES C[N+](C)(C)CCO
EC numbers: 2.7.8.-

The same reaction in each source database:
- ModelSEED rxn20991 (phosphatidylcholine-serine O-phosphatidyltransferase; RXN-10638.c): L-Serine + Lecithin = Choline + L-1-PHOSPHATIDYL-SERINE
- ModelSEED rxn20992 (phosphatidylcholine-serine O-phosphatidyltransferase; RXN-10638.e): L-Serine + Lecithin = Choline + L-1-PHOSPHATIDYL-SERINE
